Pathway: L-proline biosynthesis
Organism: Listeria monocytogenes serovar 1/2a (strain ATCC BAA-679 / EGD-e)

Class: Amino-acid biosynthesis

Sub-pathway: L-glutamate 5-semialdehyde from L-glutamate
Step 1 of 2: Glutamate 5-kinase, gene proB (lmo1260), UniProt Q93Q56, EC 2.7.2.11
  L-glutamate + ATP = L-glutamyl 5-phosphate + ADP [RHEA:14877]
  Location: Cytoplasm
  Evidence for the pathway: by sequence model
Step 2 of 2: Gamma-glutamyl phosphate reductase, gene proA (lmo1259), UniProt Q93Q55, EC 1.2.1.41
  L-glutamate 5-semialdehyde + phosphate + NADP(+) = L-glutamyl 5-phosphate + NADPH + H(+) [RHEA:19541]
  Location: Cytoplasm
  Function: Catalyzes the NADPH-dependent reduction of L-glutamate 5-phosphate into L-glutamate 5-semialdehyde and phosphate. The product spontaneously undergoes cyclization to form 1-pyrroline-5-carboxylate.
  Evidence for the pathway: by sequence model
